# RAS guanyl-releasing protein 1
KEGG ortholog K04350
Symbol: RASGRP1

[Pathways]
- MAPK signaling pathway (map04010)
- Ras signaling pathway (map04014)
- Platelet activation (map04611)
- T cell receptor signaling pathway (map04660)
- Pathways in cancer (map05200)
- PD-L1 expression and PD-1 checkpoint pathway in cancer (map05235)

[Diseases]
- Disorders of adaptive immunity (H02526)

[Genes in model organisms]
- Homo sapiens (human): RASGRP1
- Mus musculus (house mouse): Rasgrp1
- Rattus norvegicus (rat): Rasgrp1
- Danio rerio (zebrafish): rasgrp4

[Cross-references]
- GO: 0005085

[References]
- Stone JC. Regulation and Function of the RasGRP Family of Ras Activators in Blood Cells. Genes Cancer 2:320-34 (2011) doi:10.1177/1947601911408082
- Kawasaki H et al. A Rap guanine nucleotide exchange factor enriched highly in the basal ganglia. Proc Natl Acad Sci U S A 95:13278-83 (1998) PMID:9789079
